starch biosynthesis

Organism: Arabidopsis thaliana
Source: AraCyc 15.0

Reactions in order:
1. β-D-fructofuranose 6-phosphate <=> D-glucopyranose 6-phosphate (EC 5.3.1.9; PGLUCISOM-RXN)
   enzyme: AT5G42740.1, encoded by AT5G42740.1
   enzyme: glucose-6-phosphate isomerase, encoded by PGI1 (AT4G24620.1); evidence: computational
   enzyme: phosphoglucose isomerase, encoded by PGI1 (AT4G24620.1); evidence: experimental, PMID 10806248
2. D-glucopyranose 6-phosphate <=> α-D-glucopyranose 1-phosphate (EC 5.4.2.2; PHOSPHOGLUCMUT-RXN)
   enzyme: intramolecular transferase, phosphotransferases, encoded by AT1G70820.1
   enzyme: phosphoglucomutase (glucose-cofactor), encoded by PGM (AT5G51820.1); evidence: computational
   enzyme: phosphoglucomutase, encoded by PGM (AT5G51820.1); evidence: computational, experimental, PMID 10954083, 10759515
   enzyme: AT1G70730.3, encoded by AT1G70730.3
   enzyme: AT5G17530.4, encoded by AT5G17530.4
   enzyme: AT1G23190.1, encoded by AT1G23190.1
3. H+ + α-D-glucopyranose 1-phosphate + ATP => ADP-α-D-glucose + diphosphate (EC 2.7.7.27; GLUC1PADENYLTRANS-RXN)
   enzyme: glucose-1-phosphate adenylyltransferase, encoded by ApL2 (AT1G27680.1); evidence: computational, experimental, PMID 8292792, 12748181
   enzyme: glucose-1-phosphate adenylyltransferase, encoded by ApS1 (AT5G48300.1), AT1G05610.2; evidence: computational
   enzyme: glucose-1-phosphate adenylyltransferase, encoded by ApL4 (AT2G21590.1); evidence: computational, experimental, PMID 12748181
   enzyme: glucose-1-phosphate adenylyltransferase, encoded by ApL3 (AT4G39210.1); evidence: computational, experimental, PMID 18614708, 8292792
   enzyme: ADP-glucose pyrophosphorylase, encoded by ApS1 + ApL1 + ApL1 (AT5G19220.1) + ApS1 (AT5G48300.1); activated by 3-phospho-D-glycerate (allosteric); inhibited by phosphate (allosteric); located in chloroplast; evidence: experimental, PMID 12111225, 18614708. Note: The Km for glucose-1-phosphate is 0.13 mM. The Km for ATP is 0.05 mM. The Km for Mg2+ is 3.1 mM.  The Ka for activator 3-phosphoglycerate is 0.03 mM.  The Ki for inhibitor Pi in the presence of 3-phosphoglycerate (at 0.25) mM is 0.18 mM.
4. a 1,4-α-D-glucan + ADP-α-D-glucose => ADP + a 1,4-α-D-glucan (EC 2.4.1.21; GLYCOGENSYN-RXN)
   enzyme: soluble starch synthase III, encoded by SSIII (AT1G11720.2); located in chloroplast, chloroplast stroma; evidence: experimental, PMID 15908598, 19666739
   enzyme: starch synthase, encoded by AT5G65685.1; evidence: author statement, PMID 16098110
   enzyme: glycogen synthase, encoded by AT5G65685.5; evidence: computational
   enzyme: starch synthase, encoded by AT5G24300.1; evidence: computational, experimental, PMID 21624979
   enzyme: soluble starch synthase IV, encoded by SSIV (AT4G18240.1); located in chloroplast, chloroplast stroma; evidence: computational, experimental, PMID 19666739, 17217470
   enzyme: starch synthase, encoded by AT5G24300.1; evidence: computational
   enzyme: starch synthase, encoded by SSII (AT3G01180.1); located in chloroplast stroma, chloroplast; evidence: computational, experimental, PMID 18811962, 21624979
5. n 1,4-α-D-glucan => a (1,6)-α-D-glucosyl-(1,4)-α-glucan + n H2O (EC 2.4.1.18; RXN-14371)
   enzyme: 1,4-alpha-glucan branching enzyme, encoded by AT5G03650.1; evidence: experimental, PMID 17028209
   enzyme: 1,4-α-glucan branching enzyme, encoded by AT5G03650.1; evidence: computational
6. n (1,6)-α-D-glucosyl-(1,4)-α-glucan + n H2O => n malto-oligosaccharide + n (1,6)-α-D-glucosyl-(1,4)-α-glucan (EC 3.2.1.68; RXN-14380)
   enzyme: isoamylase, encoded by AT1G03310.1, AT2G39930.1; evidence: computational
   enzyme: isoamylase, encoded by AT2G39930.1 + ISA2 (AT1G03310); evidence: experimental, PMID 15743447, 9761796
   enzyme: isoamylase, encoded by AT2G39930.1; evidence: experimental, PMID 15743447, 15849301
7. n (1,6)-α-D-glucosyl-(1,4)-α-glucan => n amylopectin (RXN-14374; location: chloroplast stroma)
   no enzyme is linked to this step in the database
8. ADP-α-D-glucose + n 1,4-α-D-glucan => ADP + n α-amylose (EC 2.4.1.242; RXN-14378)
   enzyme: granule-bound starch synthase I, encoded by AT1G32900.1; evidence: experimental, PMID 12777053, 21624979
   enzyme: NDP-glucose-starch glucosyltransferase, encoded by AT1G32900.1; evidence: computational
   follows step 4
9. n α-amylose => n amylopectin + n H2O (EC 2.4.1.18; RXN-14372)
   no enzyme is linked to this step in the database
10. n amylopectin + α-amylose => n starch (RXN-14373)
   no enzyme is linked to this step in the database
   follows step 8, 7

Genes (24): AT5G42740, PGI1, AT1G70820, PGM, PGM2, AT5G17530, PGM3, APL2, ADG1, APL4, APL3, APS2, APS1, APL1, SS3, AT5G65685, SS1, SS4, SS2, SBE2.2, DBE1, ISA1, GBSS1, SBE2.1

Identifier: PWY-622
Pathway class: Glycogen and Starch Biosynthesis
Linked pathways: starch -> starch degradation II; β-D-fructofuranose 6-phosphate -> Calvin-Benson-Bassham cycle; 3-phospho-D-glycerate -> Calvin-Benson-Bassham cycle
Key reactions: RXN-14371; RXN-14378
Evidence: experimental
References: PMID 10929100, 18400487, 23393426, 18815382, 11208806, 21185717, 12239416

Summary:
General Background

Starch and glycogen, megadalton-sized glucose polymers, are the major reservoir of readily available energy and carbon compounds in most living organisms, ranging from archaea, eubacteria and yeasts, up to higher eukaryotes including plants and animals [PMID 20192737, 21185717]. Only parasites seem to lack enzymes for the metabolism of these compounds [PMID 12175798].

The structure of starch in higher plants differs from that of its counterpart a glycogen in animals and bacteria. Starch is a complex α-glucan that can be very difficult to adequately describe. Starch contains at least two different major sub-classes of α-glucans: amylose and amylopectin. Amylose contains up to several thousand α-glucosyl units linked almost exclusively in α(1->4) linkage with very few branches of α(1->6) linkage. Amylopectin, on the other hand is a much more branched molecule with many α(1->6) linkages and contains up to several million glucosyl residues. At least twelve different types of starch with different branching patterns and chain lengths have been reported. To further complicate the situation, starch can appears in different crystalline and soluble forms which are difficult to define and depict using standard chemical structures.

It has been reported that cyanobacteria synthesize glycogen while red algae produce floridean-starch with structure that is intermediate between starch and glycogen, and that green algae accumulate amylopectin-like polysaccharides. However, some cyanobacteria (classified into group 5 by Honda et al [PMID 10229577] have distinct α-polyglucans (which were designated as semi-amylopectin), making them a transition point between glycogen and starch biosynthesis [PMID 15695453].

About This Pathway

Starch is synthesized in plastids, including chloroplasts in photosynthetic tissues and amyloplasts in non-photosynthetic tissues such as seeds, roots, and tubers. Starch synthesized in chloroplasts of photosynthetic tissues is degraded to maltose and glucose during the dark period (see starch degradation II). These sugars are exported to the cytosol and used in sucrose synthesis. Sucrose can be readily transported to non-photosynthetic tissues to support plant growth or for starch synthesis in amyloplasts.

The starch biosynthesis pathway depicted here includes both chloroplast and amyloplast pathways. The starting point for the chloroplast pathway is fructose-6-phosphate, a product of photosynthetic carbon fixation. The starting point for amyloplast pathway is glucose-1-phosphate, a product of sucrose degradation. Studies from potato, pea, and maize indicate that glucose-6-phosphate, in addition to glucose-1-phosphate, can be imported into the amyloplast and can serve as the starting point for starch biosynthesis [PMID 10929100].

The role of plastidial α-phosphorylase enzymes (2.4.1.1) in starch biosynthesis remain controversial and may differ between species [PMID 23393426]. For example, mutations in the PHS1 gene of Arabidopsis have no effect on starch biosynthesis [PMID 15173560].

Following the initial production of ADP-α-D-glucose, starch biosynthesis appears to involve reactions catalyzed by at least three classes of enzymes, i.e. starch synthases, starch branching enzymes and starch debranching enzymes. However, the exact steps involved and the order in which they are required for the formation of different types of starch may differ between species and even between different types of cells within the same species [PMID 15743447]. 

There is also evidence that Chlamydomonas reinhardtii might involve an additional enzyme in starch biosynthesis, namely, a disproportionating enzyme, DPE1. However the corresponding enzyme, DPE1 in Arabidopsis has been shown to play a part in starch degradation instead [PMID 23393426].

Developing a better understanding of starch biosynthesis and its regulation is an active area of research.
